Effect of Brassicaceae bioactives compounds upon the transcription of genes related with inflammation
Brassica Bioactives Could Ameliorate the Chronic Inflammatory Condition of Endometriosis. Paula García-Ibañez, et al. Int J Mol Sci. 2020 Dec;21(24):9397. PMC7763502, F1

Effect of Brassicaceae bioactives compounds upon the transcription of genes related with inflammation. (A) In physiological conditions, Keap1 promotes the degradation of Nrf2 by the proteasome. However, when sulforaphane (SFN) interacts with Keap1 by binding its cysteine residues, Nef2 is released and translocated to the nucleus. In this way, Nrf2 up regulates the transcription of genes related with antioxidant activities and anti-inflammatory pathways. (B) In an inflammatory process, Toll-like receptor 4 (TLR4) undergoes dimerization after recognizing pathogen-associated molecular patterns (PAMPs), activating the NFκB pathway and up-regulating genes related with inflammation. When SFN and iberin interact with TLR4, it cannot oligomerizate, and the inflammatory response is inhibited.

Text mining of the figure suggests these Homo sapiens genes: SFN, KEAP1, TLR4
